EC 3.2.1.113, mannosyl-oligosaccharide 1,2-alpha-mannosidase (SABIO-RK enzyme)
Other names: 2-alpha-mannosyl-oligosaccharide alpha-D-mannohydrolase; mannosidase 1A; mannosidase 1B; 1,2-alpha-mannosidase; exo-alpha-1,2-mannanase; mannose-9 processing alpha-mannosidase; glycoprotein processing mannosidase I; mannosidase I; Man9-mannosidase; ManI; 1,2-alpha-mannosyl-oligosaccharide alpha-D-mannohydrolase
Class: Hydrolases > Glycosidases > Hydrolysing O-glycosyl compounds

Reactions measured:
- 4 H2O + Protein <-> 4 D-Mannose + Protein
- H2O + Methyl-2-O-alpha-D-mannopyranosyl-alpha-D-mannopyranoside <-> D-Mannose + Methyl-2-O-alpha-D-mannopyranose
- H2O + Man9GlcNAc <-> D-Mannose + Man8GlcNAc